Pathway: selenocysteinyl-tRNA(Sec) biosynthesis
Organism: Escherichia fergusonii (strain ATCC 35469 / DSM 13698 / CCUG 18766 / IAM 14443 / JCM 21226 / LMG 7866 / NBRC 102419 / NCTC 12128 / CDC 0568-73)

Class: Aminoacyl-tRNA biosynthesis

Sub-pathway: L-seryl-tRNA(Sec) from L-serine and tRNA(Sec)
Step 1 of 1: Serine--tRNA ligase, gene serS (EFER_1042), UniProt B7LN61, EC 6.1.1.11
  tRNA(Ser) + L-serine + ATP = L-seryl-tRNA(Ser) + AMP + diphosphate + H(+) [RHEA:12292]
  tRNA(Sec) + L-serine + ATP = L-seryl-tRNA(Sec) + AMP + diphosphate + H(+) [RHEA:42580]
  Location: Cytoplasm
  Function: Catalyzes the attachment of serine to tRNA(Ser). Is also able to aminoacylate tRNA(Sec) with serine, to form the misacylated tRNA L-seryl-tRNA(Sec), which will be further converted into selenocysteinyl-tRNA(Sec).
  Evidence for the pathway: by sequence model

Sub-pathway: selenocysteinyl-tRNA(Sec) from L-seryl-tRNA(Sec) (bacterial route)
Step 1 of 1: L-seryl-tRNA(Sec) selenium transferase, gene selA (EFER_3585), UniProt B7LTJ8, EC 2.9.1.1
  L-seryl-tRNA(Sec) + selenophosphate + H(+) = L-selenocysteinyl-tRNA(Sec) + phosphate [RHEA:22728]
  Cofactors: pyridoxal 5'-phosphate
  Location: Cytoplasm
  Evidence for the pathway: by sequence model
